Pathway: biotin biosynthesis
Organism: Cupriavidus pinatubonensis (strain JMP 134 / LMG 1197) (Cupriavidus necator (strain JMP 134))

Class: Cofactor biosynthesis

Member: 8-amino-7-oxononanoate synthase, gene bioF (Reut_A0148), UniProt Q477A3, EC 2.3.1.47
  6-carboxyhexanoyl-[ACP] + L-alanine + H(+) = (8S)-8-amino-7-oxononanoate + holo-[ACP] + CO2 [RHEA:42288]
  Cofactors: pyridoxal 5'-phosphate
  Evidence for the pathway: by sequence model

Sub-pathway: biotin from 7,8-diaminononanoate
Step 2 of 2: Biotin synthase, gene bioB (Reut_A0150), UniProt Q477A1, EC 2.8.1.6
  (4R,5S)-dethiobiotin + (sulfur carrier)-SH + 2 reduced [2Fe-2S]-[ferredoxin] + 2 S-adenosyl-L-methionine = (sulfur carrier)-H + biotin + 2 5'-deoxyadenosine + 2 L-methionine + 2 oxidized [2Fe-2S]-[ferredoxin] [RHEA:22060]
  Cofactors: [4Fe-4S] cluster, [2Fe-2S] cluster
  Evidence for the pathway: by sequence model
